(R)-pantothenate biosynthesis in Prochlorococcus marinus subsp. pastoris (strain CCMP1986 / NIES-2087 / MED4)

Class: Cofactor biosynthesis

Sub-pathway: (R)-pantoate from 3-methyl-2-oxobutanoate
Step 1 of 2: 3-methyl-2-oxobutanoate hydroxymethyltransferase, gene panB (PMM1310), UniProt Q7TU60, EC 2.1.2.11
  (6R)-5,10-methylene-5,6,7,8-tetrahydrofolate + 3-methyl-2-oxobutanoate + H2O = 2-dehydropantoate + (6S)-5,6,7,8-tetrahydrofolate [RHEA:11824]
  Cofactors: Mg(2+)
  Location: Cytoplasm
  Function: Catalyzes the reversible reaction in which hydroxymethyl group from 5,10-methylenetetrahydrofolate is transferred onto alpha-ketoisovalerate to form ketopantoate.
  Evidence for the pathway: by sequence model

Sub-pathway: (R)-pantothenate from (R)-pantoate and beta-alanine
Step 1 of 1: Bifunctional pantoate ligase/cytidylate kinase, gene panC/cmk (PMM1590), UniProt Q7UZR6, EC 6.3.2.1, 2.7.4.25
  (R)-pantoate + beta-alanine + ATP = (R)-pantothenate + AMP + diphosphate + H(+) [RHEA:10912]
  CMP + ATP = CDP + ADP [RHEA:11600]
  dCMP + ATP = dCDP + ADP [RHEA:25094]
  Location: Cytoplasm
  Function: Catalyzes the condensation of pantoate with beta-alanine in an ATP-dependent reaction via a pantoyl-adenylate intermediate.
  Function: Catalyzes the transfer of a phosphate group from ATP to either CMP or dCMP to form CDP or dCDP and ADP, respectively.
  Evidence for the pathway: by sequence model
